Organism: Homo sapiens

Regulation collected from pathway and interaction resources:
- HSF1 (Heat shock factor protein 1) induces transcription of [this gene product] [TransmiR; PMID 25280995]

Target: hsa-miR-432-3p
Identifier: MIMAT0002815